PPR1 regulon
Saccharomyces cerevisiae S288c, YEASTRACT+

Systematic name: YLR014C
Product: Ppr1p
Targets: 194 genes: 27 with DNA binding evidence, 170 with expression evidence, 3 with both
Sign: positive means that the factor raises the gene's expression

Chip-on-chip (direct evidence; Harbison 2004, PMID 15343339). Strain S288c. Condition: YPD medium; mid-log phase. Genes bound (24):
YDR048C, PEX7, DPL1, SRB4, BUB1, RCY1, PRP21, ATP12, PFD1, PET130, TOR2, YKL202W, HFL1, CDC73, YLR419W, ESF2, SFM1, PTC5, TMA46, CMR2, ARF3, ATG11, MAK3, GRS2

DNA footprinting (direct evidence; Roy 1990, PMID 2204810). Strain S288c. Genes bound (3):
URA3, URA1, URA4

RT-PCR - wt vs TF overexpression (indirect evidence; Zhang 2015, PMID 26479519). Strain S288c. Condition: fermentation medium with 5 g/L acetic acid pH=3.5. Genes positively regulated (1):
URA3

RT-PCR - wt vs TF overexpression (indirect evidence; Zhang 2015, PMID 26479519). Strain S288c. Condition: fermentation medium with 5 g/L acetic acid pH=4.8. Genes negatively regulated (1):
URA1

RT-PCR - wt vs TF overexpression (indirect evidence; Zhang 2015, PMID 26479519). Strain S288c. Condition: fermentation medium with 5 g/L acetic acid pH=4.8. Genes positively regulated (1):
MSN4

RT-PCR - wt vs TF overexpression (indirect evidence; Zhang 2015, PMID 26479519). Strain S288c. Condition: fermentation medium with 5 g/L acetic acid pH=3.5. Genes negatively regulated (1):
URA4

Beta-gal - wt vs TF mutant (indirect evidence; PMID 40816512). Strain BY4743. Condition: YPD medium. Genes positively regulated (1):
CMK2

Beta-gal - wt vs TF mutant (indirect evidence; PMID 40816512). Strain BY4743. Condition: YPD medium + 0.2M CaCl2 (calcium stress). Genes positively regulated (1):
CMK2

Microarray analysis - WT vs TF Deletion (indirect evidence; Reimand 2010, PMID 20385592). Strain BY4741; S288C; R1158. Condition: Standard YPD conditions Dataset ewxtracted from The Longhorn Array Database (LAD). Transcription factor gene deletion. Genes positively regulated (129):
TDA8, FES1, OPY1, KTR4, GPX2, SLU7, TAF12, STB3, UME6, RNH202, FCF1, PRB1, RAD23, SMB1, EDC2, ALD5, ERJ5, PEX14, MRF1, HUL5, MCY1, PHB1, PRE9, YGR137W, RTS3,
CLC1, YGR219W, CWC22, SBP1, AIM17, YLF2, ARG4, SLT2, YHS7, YCK1, CRP1, RPN10, PPX1, SET5, AGE2, DSN1, YIR016W, MTC1, SRY1, URA1, ADD66, KDX1, DBR1, MRP8, VPH2,
SBA1, YKL030W, MET14, MTD1, PPR1, SED5, RSC58, SIC1, ICT1, SRN2, NCW2, YLR225C, YLR257W, NIT3, REH1, BER1, URA4, RPN13, LSM3, MRPL4, TUB3, GTR1, CTK3, VRL1, MCM1,
LAF1, GID8, DDR48, SSO2, VTI1, ROT1, RNH1, PRE5, DIA1, YMR321C, ATP11, RFC3, PCL1, YNL266W, PDR17, CUZ1, MIC27, AQR1, VPS27, RCF2, RSM19, NOP8, RIB4, MDH2, YOR041C,
WHI2, RSB1, TMC1, VHS3, LPL1, UFE1, VPS17, MTR10, HIS3, RCN2, ISU2, MSC6, SNX3, SCP1, CUP9, PRM4, GCR1, LGE1, SWI1, TIP41, MET16, ADE1, KIN3, YBL065W, SHP1,
SEC17, MRX18, MRPL8, YKR104W

Microarray analysis - WT vs TF Deletion (indirect evidence; Reimand 2010, PMID 20385592). Strain BY4741; S288C; R1158. Condition: Standard YPD conditions Dataset ewxtracted from The Longhorn Array Database (LAD). Transcription factor gene deletion. Genes negatively regulated (38):
YBR090C, PHO5, SPP381, MTF2, PHM6, RPO41, NNF2, CAF130, ECL1, YGR151C, SPL2, PHO12, ASG1, CBT1, MRPL38, RAX2, FMP27, TAF8, YAP1, SPO20, MSS1, RCH1, ARG80, BOR1, TOP2,
PPM2, YOR024W, MPD1, SFG1, CQD1, ISM1, CTF19, IRC15, MCM4, IRC16, PHO11, YEL1, TCM62
